Reaction pattern (SMIRKS) and its reactant and product patterns
[H][C:1]([H:18])([H:19])[c:11]1[c:12]([H])[c:13]([H])[c:14]([H])[c:15]([H])[c:16]1-[#6,#8,#9:17]
[H:19][C:1]([H:18])([#6](-[#6]-[#6](-[#8-])=O)-[#6](-[#8-])=O)[c:11]1[c:12]([H])[c:13]([H])[c:14]([H])[c:15]([H])[c:16]1-[#6,#8,#9:17]

Rule Aromatic methyl derivative + fumarate > Aromatic methylsuccinate derivative: [H][C:1]([H:18])([H:19])[c:11]1[c:12]([H])[c:13]([H])[c:14]([H])[c:15]([H])[c:16]1-[#6,#8,#9:17]>>[H:19][C:1]([H:18])([#6](-[#6]-[#6](-[#8-])=O)-[#6](-[#8-])=O)[c:11]1[c:12]([H])[c:13]([H])[c:14]([H])[c:15]([H])[c:16]1-[#6,#8,#9:17]